MNXR155977: reaction in the MetaNetX namespace

Reaction: Dodecanoic acid (MNXM1092907) + 5 FAD (MNXM1364149) + ATP (MNXM3) + 6 CoA (MNXM727276) + 5 NAD(+) (MNXM8) = 5 NADH (MNXM10) + 6 acetyl-CoA (MNXM1104266) + 5 FADH2 (MNXM1105762) + diphosphate (MNXM11) + AMP (MNXM728294)
Not balanced or not checked.
Compounds:
- Dodecanoic acid (MNXM1092907; biggM:dodecacid)
- FAD (MNXM1364149; chebi:57692), C27H33N9O15P2, charge 0, SMILES CC1=CC2=C(C=C1C)N(C[C@H](O)[C@H](O)[C@H](O)COP(=O)(O)OP(=O)(O)OC[C@H]1O[C@@H](N3C=NC4=C3N=CN=C4N)[C@H](O)[C@@H]1O)C1=NC(=O)NC(=O)C1=N2
- ATP (MNXM3; chebi:30616), C10H12N5O13P3, charge -4, SMILES NC1=NC=NC2=C1N=CN2[C@@H]1O[C@H](COP(=O)([O-])OP(=O)([O-])OP(=O)([O-])[O-])[C@@H](O)[C@H]1O
- CoA (MNXM727276; chebi:57287), C21H32N7O16P3S, charge -4, SMILES CC(C)(COP(=O)([O-])OP(=O)([O-])OC[C@H]1O[C@@H](N2C=NC3=C2N=CN=C3N)[C@H](O)[C@@H]1OP(=O)([O-])[O-])[C@@H](O)C(=O)NCCC(=O)NCCS
- NAD(+) (MNXM8; chebi:57540), C21H26N7O14P2, charge -1, SMILES NC(=O)C1=CC=C[N+]([C@@H]2O[C@H](COP(=O)([O-])OP(=O)([O-])OC[C@H]3O[C@@H](N4C=NC5=C4N=CN=C5N)[C@H](O)[C@@H]3O)[C@@H](O)[C@H]2O)=C1
- NADH (MNXM10; chebi:57945), C21H27N7O14P2, charge -2, SMILES NC(=O)C1=CN([C@@H]2O[C@H](COP(=O)([O-])OP(=O)([O-])OC[C@H]3O[C@@H](N4C=NC5=C4N=CN=C5N)[C@H](O)[C@@H]3O)[C@@H](O)[C@H]2O)C=CC1
- acetyl-CoA (MNXM1104266; chebi:57288), C23H34N7O17P3S, charge -4, SMILES CC(=O)SCCNC(=O)CCNC(=O)[C@H](O)C(C)(C)COP(=O)([O-])OP(=O)([O-])OC[C@H]1O[C@@H](N2C=NC3=C2N=CN=C3N)[C@H](O)[C@@H]1OP(=O)([O-])[O-]
- FADH2 (MNXM1105762; chebi:58307), C27H33N9O15P2, charge -2, SMILES CC1=CC2=C(C=C1C)N(C[C@H](O)[C@H](O)[C@H](O)COP(=O)([O-])OP(=O)([O-])OC[C@H]1O[C@@H](N3C=NC4=C3N=CN=C4N)[C@H](O)[C@@H]1O)C1=C(N2)C(=O)NC(=O)N1
- diphosphate (MNXM11; chebi:33019), HO7P2, charge -3, SMILES [H]OP(=O)([O-])OP(=O)([O-])[O-]
- AMP (MNXM728294; chebi:456215), C10H12N5O7P, charge -2, SMILES NC1=NC=NC2=C1N=CN2[C@@H]1O[C@H](COP(=O)([O-])[O-])[C@@H](O)[C@H]1O

The same reaction in each source database:
- BiGG DODECACID: 6 Acetyl-CoA + AMP C10H12N5O7P + 5 Flavin adenine dinucleotide reduced + 5 Nicotinamide adenine dinucleotide - reduced + Diphosphate = ATP C10H12N5O13P3 + 6 Coenzyme A + 5 Flavin adenine dinucleotide oxidized + 5 Nicotinamide adenine dinucleotide + Dodecanoic acid
